Carotenoid biosynthetic pathway in loquat fruit
Metabolic and transcriptional elucidation of the carotenoid biosynthesis pathway in peel and flesh tissue of loquat fruit during on-tree development. Margarita Hadjipieri, et al. BMC Plant Biol. 2017;17:102. PMC5471668, F1

Carotenoid biosynthetic pathway in loquat fruit. Genes examined are in green italic bold letters. The enzymes/genes are: DXS, 1-deoxy-D-xylulose 5-phosphate-synthase; DXR, DXP reductoisomerase; IDS, isopentenyl pyrophosphate synthase; IDI, isopentenyl pyrophosphate isomerase; GGPS, geranylgeranyl diphosphate synthase; PSY1, phytoene synthase; PDS, phytoene desaturase; ZISO, ζ-carotene isomerase; ZDS, ζ-carotene desaturase; CRTISO, carotene isomerase; LCYB, lycopene β-cyclase; CYCB, chromoplast-specific lycopene β-cyclase; LCYE, lycopene ε-cyclase; BCH, β-carotene hydroxylase; ECH, ε-carotene hydroxylase; ZEP, zeaxanthin epoxidase; VDE, violaxanthin de-epoxidase; NSY, neoxanthin synthase; NCED 9-cis-epoxycarotenoid dioxygenase. The metabolites are: pyruvate; GAP, D-glyceraldehyde 3-phosphate; HMBPP, (E)-4-hydroxy-3-methylbut-2-enyl diphosphate; DMAPP, dimethylallyl pyrophosphate; IPP, isopentenyl pyrophosphate; GGPP, geranylgeranyl diphosphate; Phytoene; ζ – carotene; lycopene; α – carotene; β – carotene; δ - carotene; lutein; β-cryptoxanthin; zeaxanthin; antheraxanthin; violaxanthin; 9-cis-neoxanthin; xanthoxin; ABA, abscisic acid (Figure is modified from [, , , , ])

Candidate Homo sapiens genes, from OCR of the figure and alias matching: INPP5E, RASA1, RGS6, IDS, SLC26A4, PTGDS, CHN2, NKX2-1
